A compound

Properties
Formula: C17H24O11
Exact mass: 404.1319
Mol weight: 404.37

Classification
Phytochemical compounds > Terpenoids > Monoterpenoids (C10) > Iridoids
Glycosides > O-glycosides > Iridoid glycosides

Name of this compound: Gardenoside
KEGG compound C09779

Cross-references
CAS: 24512-62-7
PubChem: 11967
ChEBI: 5277
KNApSAcK: C00003081
J-GLOBAL: J16.694D
